Operon: Malto Dextrins Uptake III (SMP0002258, PW002326)

Organism: Escherichia coli
Category: Protein Pathway / Gene Regulatory; Transport/Degradation; Cellular Response

Summary
The malto dextrin uptake operon involves the genes malK, lamB, and malM. The operon's transcription can be activated by having MalT-Maltotriose-ATP DNA-binding transcriptional activator bind to -230.5, -220.5, -74.5, -64.5 or -40.5 bp from the promoter. The operon's transcription can also be activated by CRP-cAMP DNA-binding transcriptional dual regulator binding to -195.5, -166.5, -132.5, or -100.5 bp from the promoter.

Reactions and transport
1. CRP-cAMP DNA-binding transcriptional dual regulator (crp) => CRP-cAMP DNA-binding transcriptional dual regulator (crp) (the change is not specified)
2. RNA polymerase sigma 70 (rpoC, rpoB, rpoA, rpoD) => RNA polymerase sigma 70 (rpoC, rpoB, rpoA, rpoD) (the change is not specified)
3. RNA polymerase sigma 70 (rpoC, rpoB, rpoA, rpoD) => Promoter + RNA polymerase sigma 70 (rpoC, rpoB, rpoA, rpoD)

Proteins
DNA-directed RNA polymerase subunit beta (rpoB, P0A8V2); DNA-directed RNA polymerase subunit beta' (rpoC, P0A8T7); cAMP-activated global transcriptional regulator CRP (crp, P0ACJ8); RNA polymerase, sigma 70 (sigma D) factor (rpoD, P00579); DNA-directed RNA polymerase subunit alpha (rpoA, P0A7Z4)

References
PMID 9529892, PMID 21768388, PMID 14529615, PMID 1569008, PMID 2664421, PMID 2538630, PMID 11013224, PMID 2016744, PMID 9000616, PMID 3102747, PMID 1824723, PMID 6266829, PMID 8265357, PMID 9278503, PMID 6379605, PMID 2235479, PMID 323055, PMID 6287430, PMID 6278450